Pathway figure: Summary of factor H recognition functions and interactions
Paper: Complement control protein factor H: the good, the bad, and the inadequate. Viviana P. Ferreira, et al. Mol Immunol. ;47(13):2187-2197. PMC2921957, F4
Text mining of the figure suggests these Homo sapiens genes: FH, TH, CRP

Caption: Summary of factor H recognition functions and interactions. Briefly, factor H is essential for fluid phase alternative pathway complement control, as well as for protection of host cells. Normal recognition of cell surfaces is required for effective protection. Thus, mutations and polymorphisms in factor H can result in inadequate protection and disease. Unwanted protection from factor H can result from efficient binding to certain pathogens and cancer cells. Interaction of factor H with other molecules is also shown. Abbreviations: AP, alternative pathway; fH, factor H; MPGN II/DDD, dense deposit disease; ARMD, age-related macular degeneration; aHUS, atypical hemolytic uremic syndrome.
